3-{[(2S,3S,4S,5R)-2-amino-3,4,5,6-tetrahydroxyhexyl]amino}-5-hydroxybenzoyl-[acp] (cpd48435) in ModelSEED biochemistry

formula C27H45N5O14PR2S, charge 1; SMILES *[NH2+][C@@H](COP(=O)([O-])OCC(C)(C)[C@@H](O)C(=O)NCCC(=O)NCCSC(=O)c1cc(O)cc(NC[C@H]([NH3+])[C@H](O)[C@H](O)[C@H](O)CO)c1)C(*)=O

MetaCyc 2-Amino-4OH-Hexamino-Hydroxybenzoyl-ACP

Formed in:
- Donor-H2 + N-glucosaminyl-3-amino-5-hydroxybenzoyl-[acyl-carrier protein] <=> Acceptor + 3-{[(2S,3S,4S,5R)-2-amino-3,4,5,6-tetrahydroxyhexyl]amino}-5-hydroxybenzoyl-[acp] (rxn57998)
Consumed in:
- ATP + 3-{[(2S,3S,4S,5R)-2-amino-3,4,5,6-tetrahydroxyhexyl]amino}-5-hydroxybenzoyl-[acp] <=> ADP + H+ + 3-{[(2S,3S,4S,5R)-2-amino-3,4,6-trihydroxy-5-phosphohexyl]amino}-5-hydroxybenzoyl-[acp] (rxn57377)